SUCLG2 (Homo sapiens): relations recorded in KEGG
Pathway Commons derived these pairs by rule from the database's reactions. Any PMIDs belong to those reactions, and may not test the pair.

SUCLG2 catalyses a step that follows the step catalysed by ACAA1; ACOT12; ACOT4; AWAT2; BBOX1; CHAT; CPT1A; CPT1B; CPT1C; CPT2 [PMID 9765291, 13783048]; ELOVL6; ENTPD3 [PMID 7592562, 9765291, 11923312, 11994049, 13163064, 13783048 and 1 more]; GCAT [PMID 2263504, 9765291, 10712613, 13783048]; GNPAT; GNPNAT1; LPCAT3; LPGAT1; MBOAT1; MBOAT7; OXCT2 [PMID 9765291, 10964512, 11756565]; PLOD1; PLOD2; PLOD3; SOAT1; TAFAZZIN.
SUCLG2 catalyses a step that follows the step catalysed by TMLHE.
SUCLG2 catalyses a step that precedes the step catalysed by AACS; AASDHPPT; ACAA1; AWAT2; CPT1A; CPT1B; CPT1C; CPT2 [PMID 1528846, 1988962, 7711730, 9765290, 9765291, 10727444 and 6 more]; ELOVL6; ENTPD3 [PMID 7592562, 9765291, 13783048]; ENTPD5; GCAT [PMID 2263504, 3536927, 9765290, 9765291, 10712613, 10727444 and 5 more]; NUDT16; OXCT2 [PMID 9765291, 10964512, 11756565]; SOAT1.